One subsystem of iAM_Pf480, a genome-scale metabolic model of Plasmodium falciparum 3D7: 3 reactions.
The model file names no subsystems; reactions are grouped by the subsystem or pathway that their identifiers have in BiGG, VMH, KEGG or MetaCyc, so a group may be only a fragment of its pathway.

- Choline phosphate [cytosol] <-> Choline phosphate [golgi apparatus]. Choline phosphate intracellular transport, no gene assigned.
- H2O [cytosol] <-> H2O [golgi apparatus]. H2O transport, Golgi apparatus, no gene assigned.
- H+ [golgi apparatus] <-> H+ [cytosol]. Proton transport, Golgi, no gene assigned.

Subsystem: Transport, Golgi Apparatus